Relations of Homo sapiens TTTY17A in Comparative Toxicogenomics Database, through Pathway Commons

TTTY17A is affected by sodium arsenite [PMID 25879800].